ICIT transport in Acinetobacter baumannii AYE
Subsystem of Curated model of A. baumannii AYE (BioModels MODEL2406250007), a genome-scale metabolic model of Acinetobacter baumannii AYE. It holds 1 reaction.

reaction | equation | compartment | EC | gene rule | PMID
Isocitrate transport inout via proton symport | H+ [extracellular space] + Isocitrate [extracellular space] => H+ [cytosol] + Isocitrate [cytosol] | several | - | - | -